p38
Type: protein family
Organism: Homo sapiens
Identifier: SIGNOR-PF16
Members: MAPK13, MAPK12, MAPK11, MAPK14

Curated causal relations that act on it:
- 3a (ORF3a protein, Severe acute respiratory syndrome-related coronavirus) up-regulates the activity of p38 (protein family) (indirect).
  Evidence (PMID 18632968; Homo sapiens, HuH-7 cell): Severe Acute Respiratory Syndrome Coronavirus 3a Protein Activates the Mitochondrial Death Pathway Through p38 MAP Kinase Activation
- 7a (ORF7a protein, Severe acute respiratory syndrome-related coronavirus) up-regulates the activity of p38 (protein family) (indirect).
  Evidence (PMID 16378980; Homo sapiens, HEK-293 cell): While there is a low level of activated p38 normally found in 293T cells, expression of 7a-protein stimulated larger amounts of activated p38 during the 24-h time course.
- CACNA2D3 (Voltage-dependent calcium channel subunit alpha-2/delta-3) up-regulates the activity of p38 (protein family) (indirect).
  Evidence (PMID 31746409; Homo sapiens): The results indicated that the overexpression of CACNA2D3 induced an increase in intracellular Ca2+ and increased the levels of p-p38 MAPK. These data indicated that the p38 MAPK pathway is activated by overexpression of CACNA2D3 and P4 induction.
- CCR3 (C-C chemokine receptor type 3) up-regulates the activity of p38 (protein family).
  Evidence (PMID 10706854; Homo sapiens, eosinophil): Activation of ERK2 and p38 by eotaxin is mediated through CCR3.
- CCR3 (C-C chemokine receptor type 3) up-regulates p38 (protein family) (indirect).
  Evidence (PMID 11591790; Homo sapiens): We and others have recently found that eotaxin activates extracellular signal-regulated kinase (ERK)-1/2 and p38 mitogen-activated protein (MAP) kinases in eosinophils, and that these kinases are indispensable for eosinophil chemotaxis and degranulation
- E (Envelope small membrane protein, Severe acute respiratory syndrome-related coronavirus) up-regulates the activity of p38 (protein family) (indirect).
  Evidence (PMID 25122212; Mus musculus, lung): Interestingly, an increase in p38 MAPK activation was observed during infection with viruses containing E protein PBM, similarly to what was observed in the lungs of SARS-CoV-infected mice. These results indicated that the E protein PBM is involved in p38 MAPK activation in response to SARS-CoV infection.
- MAP2K6 (Dual specificity mitogen-activated protein kinase kinase 6) up-regulates the activity of p38 (protein family).
  Evidence (PMID 9430721; Chlorocebus aethiops): The p38 MAP kinase kinase MKK6 is identified as a common activator of p38 alpha, p38 beta 2, and p38 gamma MAP kinase isoforms
  Evidence (PMID 10480932; Homo sapiens): P38 mitogen-activated protein kinase, and its direct activator MKK6 are rapidly activated in response to TGF-beta.
- N (Nucleoprotein, Severe acute respiratory syndrome-related coronavirus) up-regulates the activity of p38 (protein family) (indirect).
  Evidence (PMID 15294014; Chlorocebus aethiops, COS-7 cell): Furthermore, N expression up-regulated the activity of stress-activated protein kinases, namely the JNK and p38 MAPK pathways.
- SDCBP (Syntenin-1) up-regulates the activity of p38 (protein family) (indirect).
  Evidence (PMID 25122212; Chlorocebus aethiops, Vero cell): Overall, these results support the hypothesis that the interaction of E protein PBM with syntenin facilitates the recruitment of syntenin in the cytosol and leads to p38 MAPK activation.
- TNFRSF17 (Tumor necrosis factor receptor superfamily member 17) up-regulates p38 (protein family) (indirect).
  Evidence (PMID 10903733; Homo sapiens; inferred from 70% of family members): Overexpression of bcma activates the p38 mapk
- TRIM27 (Zinc finger protein RFP) up-regulates p38 (protein family) (indirect).
  Evidence (PMID 12807881; Homo sapiens, kidney; inferred from 70% of family members): We found rfp-mediated activation of both exogenous and endogenous forms of the other stress-activated mapk, p38.
- BTK (Tyrosine-protein kinase BTK) up-regulates the activity of p38 (protein family) by binding (indirect).
  Evidence (PMID 9305846; Gallus gallus, DT-40 cell): Our results indicate that Gq-mediated activation of Btk is necessary for stimulation of p38 kinase by Gq-coupled receptors in DT40 lymphoma cells. Hence, stimulation of Btk kinase by Gaq may be essential in vivo for activation of p38 kinase.
- DLG1 (MAGUK scaffold protein DLG1) up-regulates the activity of p38 (protein family) by binding.
  Evidence (PMID 17187070; Homo sapiens, T-lymphocyte): Dlgh1 immunoprecipitates were specifically enriched for activated p38 phosphorylated at Thr180 and Tyr182; phosphorylated p38 was not detected in the unbound fraction from stimulated samples
- TAB1 (TGF-beta-activated kinase 1 and MAP3K7-binding protein 1) up-regulates p38 (protein family) by binding.
  Evidence (PMID 25290089; Homo sapiens): The irak1/traf6 complex can also activate jnk and p38 signalling through assembly of a catalytically active tab2-tab3-tak1 complex.
- TAB2 (TGF-beta-activated kinase 1 and MAP3K7-binding protein 2) up-regulates p38 (protein family) by binding.
  Evidence (PMID 25290089; Homo sapiens): The irak1/traf6 complex can also activate jnk and p38 signalling through assembly of a catalytically active tab2-tab3-tak1 complex.
- TAB3 (TGF-beta-activated kinase 1 and MAP3K7-binding protein 3) up-regulates p38 (protein family) by binding.
  Evidence (PMID 25290089; Homo sapiens): The irak1/traf6 complex can also activate jnk and p38 signalling through assembly of a catalytically active tab2-tab3-tak1 complex.
- (-)-anisomycin (chemical) up-regulates p38 (protein family) by chemical activation.
  Evidence (Other; Homo sapiens; CellSignaling;phospho-p38 MAPK (Thr180/Tyr182) (D3F9) XP?? Rabbit mAb)
- MAP2K3 (Dual specificity mitogen-activated protein kinase kinase 3) up-regulates the activity of p38 (protein family) by phosphorylation.
  Evidence (PMID 7839144; Chlorocebus aethiops, COS-7 cell): Two human MAP kinase kinases (MKK3 and MKK4) were cloned that phosphorylate and activate p38 MAP kinase.
- MAP2K4 (Dual specificity mitogen-activated protein kinase kinase 4) up-regulates the activity of p38 (protein family) by phosphorylation.
  Evidence (PMID 7839144; Chlorocebus aethiops, COS-7 cell): Two human MAP kinase kinases (MKK3 and MKK4) were cloned that phosphorylate and activate p38 MAP kinase.
- TLR4 (Toll-like receptor 4) up-regulates the activity of p38 (protein family) by phosphorylation.
  Evidence (PMID 28137827; Homo sapiens): Binding of S100A9 to TLR4 stimulates the phosphorylation of JNK, ERK1/2, and p38 MAPK, which leads to the activation of c-Jun, CREB, and NF-κB. Activation of neutrophils by S100A9 also proceeds via p38 MAPK, JNK, and ERK1/2 phosphorylation.
- MFGE8 (Lactadherin) down-regulates the activity of p38 (protein family) (indirect).
  Evidence (PMID 19020771; Rattus norvegicus): In our current study, we have shown that after LPS-stimulation, MFG-E8-mediated apoptotic cell phagocytosis suppresses various ERK1/2, p38, JNK, and NFκB activation, resulting in a lower TNF-α release. We also explored whether MFG-E8 helps to suppress the proinflammatory pathway within RPMs. We hence incubated the macrophages with apoptotic cells and stimulated them with LPS and examined the activation of MAP kinase and NFkB pathways after the exogenous addition of recombinant MFG-E8 (rMFG-E8). While apoptotic cells alone had no effect on these pathways, the addition of rMFG-E8 to apoptotic cells prior to phagocytosis and LPS stimulation had a marked suppressive effect on all of the investigated pathways, particularly on the p38 and NFκB pathways that play a key role in the cytokine response of macrophages